References for The pH low insertion peptide (pHLIP) Family (TC 2.B.45)

Otieno, S.A., S.Z. Hanz, B. Chakravorty, A. Zhang, L.M. Klees, M. An, and W. Qiang. (2018). pH-dependent thermodynamic intermediates of pHLIP membrane insertion determined by solid-state NMR spectroscopy. Proc. Natl. Acad. Sci. USA 115: 12194-12199.